Paraquat
Bombus ignitus, Comparative Toxicogenomics Database, MeSH D010269

Paraquat results in increased expression of mRNA:
- SOD1 (PMID 16730205)
